A KEGG ortholog group

Functional classification
KEGG Orthology (KO) > Brite Hierarchies > Protein families: signaling and cellular processes > Domain-containing proteins not elsewhere classified
Domain-containing proteins not elsewhere classified > Other domain-containing proteins > CUB domain-containing proteins

The ortholog described above: inactive serine protease PAMR1
KEGG ortholog K24362
Symbol: PAMR1

Genes in model organisms
Homo sapiens (human): PAMR1
Mus musculus (house mouse): Pamr1
Rattus norvegicus (rat): Pamr1
Danio rerio (zebrafish): pamr1b, pamr1a

References
Lo PH et al. Identification of novel epigenetically inactivated gene PAMR1 in breast carcinoma. Oncol Rep 33:267-73 (2015) PMID:25370079
